lupeol synthase 2
KEGG ortholog K15815
Symbol: LUP2
EC: 5.4.99.39, 5.4.99.40, 5.4.99.41

## Reactions catalysed
(S)-2,3-Epoxysqualene <=> Lupeol (R06466)
(S)-2,3-Epoxysqualene <=> beta-Amyrin (R06469)
(S)-2,3-Epoxysqualene <=> alpha-Amyrin (R06471)

## Pathways
Sesquiterpenoid and triterpenoid biosynthesis (map00909)
Biosynthesis of secondary metabolites (map01110)

## Functional classification
Enzymes > 5. Isomerases > 5.4  Intramolecular transferases > 5.4.99  Transferring other groups > 5.4.99.39  beta-amyrin synthase
Enzymes > 5. Isomerases > 5.4  Intramolecular transferases > 5.4.99  Transferring other groups > 5.4.99.40  alpha-amyrin synthase
Enzymes > 5. Isomerases > 5.4  Intramolecular transferases > 5.4.99  Transferring other groups > 5.4.99.41  lupeol synthase

## Genes in model organisms
Arabidopsis thaliana (thale cress): LUP2

## Cross-references
GO: 0042300 0042561 0042299

## References
Haralampidis K et al. Biosynthesis of triterpenoid saponins in plants. Adv Biochem Eng Biotechnol 75:31-49 (2002) doi:10.1007/3-540-44604-4_2
Husselstein-Muller T et al. Molecular cloning and expression in yeast of 2,3-oxidosqualene-triterpenoid cyclases from Arabidopsis thaliana. Plant Mol Biol 45:75-92 (2001) doi:10.1023/A:1006476123930
